A compound

Properties:
Formula: C6H6O4
Exact mass: 142.0266
Mol weight: 142.1094

Reactions:
5-Hydroxymethyl-2-furaldehyde + H2O + Oxygen <=> this compound + Hydrogen peroxide (R10216)

Name of this compound: 5-Hydroxymethyl-2-furoate
KEGG compound C20448
Also called: 5-Hydroxymethyl-2-furoic acid

Cross-references:
CAS: 6338-41-6
PubChem: 163312185
ChEBI: 89118
